Reaction: H2O + Nicotinamide nucleotide <-> D-Ribose 5-phosphate + Nicotinamide (SABIO-RK)

Oryctolagus cuniculus: NMN nucleosidase (EC 3.2.2.14). Source: Purification and characterization of a pyridine nucleotide glycohydrolase from rabbit spleen (PMID 2613697).
  - Nicotinamide nucleotide + H2O => D-Ribose 5-phosphate + Nicotinamide; tissue spleen; rate law Michaelis-Menten; pH 6.5, 39 °C; concentration(unknown compound) 0.0037 mg/ml, concentration(Nicotinamide nucleotide) 0 to 0.004 M, Vmax/Km(Nicotinamide nucleotide) 0.3533 l g^-1 s^-1, Km(Nicotinamide nucleotide) 0.00025 M, Vmax 8.833e-05 mol s^-1 g^-1
  - H2O + Nicotinamide nucleotide => D-Ribose 5-phosphate + Nicotinamide; tissue spleen; rate law Michaelis-Menten; pH 6.5, 39 °C; Vmax/Km(Nicotinamide nucleotide) 0.1767 l g^-1 s^-1, concentration(unknown compound) 0.0037 mg/ml, Km(Nicotinamide nucleotide) 0.00286 M, Vmax 0.000505 mol s^-1 g^-1, concentration(Nicotinamide nucleotide) 0 to 0.004 M
  - Nicotinamide nucleotide + H2O => D-Ribose 5-phosphate + Nicotinamide; tissue spleen; inhibited by Nicotinamide; rate law Product inhibition; pH 6.5, 39 °C; concentration(Nicotinamide nucleotide) 0.002 M, concentration(Nicotinamide) 0.00101 to 0.00804 M, concentration(unknown compound) 0.0037 mg/ml, Ki(Nicotinamide) 0.0018 M
  - Nicotinamide nucleotide + H2O => Nicotinamide + D-Ribose 5-phosphate; tissue spleen; inhibited by D-Ribose 5-phosphate; rate law Product inhibition; pH 6.5, 39 °C; Ki(D-Ribose 5-phosphate) 0.18 M, concentration(Nicotinamide nucleotide) 0.002 M
  - Nicotinamide nucleotide + H2O => D-Ribose 5-phosphate + Nicotinamide; tissue spleen; inhibited by ADPribose; rate law Inhibition; pH 6.5, 39 °C; Ki(ADPribose) 0.017 M, concentration(Nicotinamide nucleotide) 0.002 M
  - Nicotinamide nucleotide + H2O => Nicotinamide + D-Ribose 5-phosphate; tissue spleen; inhibited by ATPribose; rate law Inhibition; pH 6.5, 39 °C; concentration(Nicotinamide nucleotide) 0.002 M, Ki(ATPribose) 0.015 M
  - Nicotinamide nucleotide + H2O => Nicotinamide + D-Ribose 5-phosphate; tissue spleen; inhibited by Reduced nicotinamide nucleotide; rate law Inhibition; pH 6.5, 39 °C; concentration(Nicotinamide nucleotide) 0.002 M, Ki(Reduced nicotinamide nucleotide) 0.02 M
  - H2O + Nicotinamide nucleotide => D-Ribose 5-phosphate + Nicotinamide; tissue spleen; inhibited by NADH; rate law Inhibition; pH 6.5, 39 °C; Ki(NADH) 0.006 M, concentration(Nicotinamide nucleotide) 0.002 M
  - Nicotinamide nucleotide + H2O => Nicotinamide + D-Ribose 5-phosphate; tissue spleen; inhibited by NADPH; rate law Inhibition; pH 6.5, 39 °C; Ki(NADPH) 0.0042 M, concentration(Nicotinamide nucleotide) 0.002 M